EC 3.4.19.16: glucosinolate gamma-glutamyl hydrolase

Reaction catalysed:
- an S-[(1E)-1-(hydroxyimino)-omega-(methylsulfanyl)alkyl]-L-glutathione + H2O = an S-[(1E)-1-(hydroxyimino)-omega-(methylsulfanyl)alkyl]-L-cysteinylglycine + L-glutamate
- (E)-1-(glutathione-S-yl)-2-(1H-indol-3-yl)acetohydroximate + H2O = (E)-1-(glycyl-L-cystein-S-yl)-2-(1H-indol-3-yl)acetohydroximate + L-glutamate
- 2-(glutathion-S-yl)-2-(1H-indol-3-yl)acetonitrile + H2O = 2-(glycyl-L-cystein-S-yl)-2-(1H-indol-3-yl)acetonitrile + L-glutamate
- (Z)-1-(glutathione-S-yl)-2-phenylacetohydroximate + H2O = (Z)-1-(glycyl-L-cystein-S-yl)-2-phenylacetohydroximate + L-glutamate
Comments:
- This enzyme, characterized from the plant Arabidopsis thaliana, participates in the biosynthesis of the plant defense compounds glucosinolates and camalexin.
- It is the only known plant enzyme capable of hydrolyzing the gamma-glutamyl residue of glutathione in the cytosol.
Class: Hydrolases (EC 3.-.-.-) > Acting on peptide bonds (peptidases) (EC 3.4.-.-) > Omega peptidases (EC 3.4.19.-)
Rhea reactions: an S-[(1E)-1-(hydroxyimino)-omega-(methylsulfanyl)alkyl]-L-glutathione + H2O = an S-[(1E)-1-(hydroxyimino)-omega-(methylsulfanyl)alkyl]-L-cysteinylglycine + L-glutamate (RHEA:52756); (Z)-1-(glutathione-S-yl)-2-phenylacetohydroximate + H2O = (Z)-1-(glycyl-L-cystein-S-yl)-2-phenylacetohydroximate + L-glutamate (RHEA:52760); (E)-1-(glutathione-S-yl)-2-(1H-indol-3-yl)acetohydroximate + H2O = (E)-1-(glycyl-L-cystein-S-yl)-2-(1H-indol-3-yl)acetohydroximate + L-glutamate (RHEA:52764); 2-(glutathion-S-yl)-2-(1H-indol-3-yl)acetonitrile + H2O = 2-(glycyl-L-cystein-S-yl)-2-(1H-indol-3-yl)acetonitrile + L-glutamate (RHEA:52768)
Pathways recorded on its proteins:
- Secondary metabolite biosynthesis (3)

Swiss-Prot proteins (3 in 1 organisms):
- Arabidopsis thaliana (Mouse-ear cress): GGP1 (Q9M0A7), GGP2 (Q9M0A6), GGP3 (Q9M0A5)
